# probable transcriptional regulator (PA0163)

Organism: Pseudomonas aeruginosa PAO1
Location: Cytoplasmic
General function: regulation of transcription, DNA-templated
Specific function: sequence-specific DNA binding, DNA binding, sequence-specific DNA binding transcription factor activity

## Gene Ontology
Function: sequence-specific DNA binding; DNA binding; sequence-specific DNA binding transcription factor activity
Process: regulation of transcription, DNA-templated